Iron-sulfur cluster biosynthesis in Trachipleistophora hominis (Microsporidian parasite)

Class: Cofactor biosynthesis

Member: Iron sulfur cluster assembly protein 1, gene ISU1, UniProt B0YLW7
  Cofactors: [2Fe-2S] cluster
  Location: Cytoplasm
  Function: Scaffold protein for the de novo synthesis of iron-sulfur (Fe-S) clusters within mitosomes, which is required for maturation of both [2Fe-2S] and [4Fe-4S] proteins (PubMed:18311129). First, a [2Fe-2S] cluster is transiently assembled on the scaffold protein ISU1. In a second step, the cluster is released from ISU1, transferred to a glutaredoxin, followed by the formation of [2Fe-2S] proteins, the synthesis of [4Fe-4S] clusters and their target-specific insertion into the recipient apoproteins. Cluster assembly on ISU1 depends on the function of the cysteine desulfurase complex NFS1-ISD11, which serves as the sulfur donor for cluster synthesis, the iron-binding protein frataxin as the putative iron donor, and the electron transfer chain comprised of ferredoxin reductase and ferredoxin, which receive their electrons from NADH (By similarity).
  Evidence for the pathway: by similarity
